Pathway figure: Isoprenoid biosynthetic pathway showing sites of inhibition by pravastatin, alendronate and squalestatin 1
Paper: Suppression of CYP2B Induction by Alendronate-Mediated Farnesyl Diphosphate Synthase Inhibition in Primary Cultured Rat Hepatocytes. Nancy M. Jackson, et al. Drug Metab Dispos. ;36(10):2030-2036. PMC2559974, F1
